1-hexadecanoyl-sn-glycero-3-phospho-L-serine (cpd40530) in ModelSEED biochemistry

formula C22H43NO9P, charge -1; SMILES CCCCCCCCCCCCCCCC(=O)OC[C@@H](O)COP(=O)([O-])OC[C@H]([NH3+])C(=O)[O-]; InChIKey XIVOBOJQPNEUSC-UXHICEINSA-M

Synonyms: (2S,8R)-2-azaniumyl-8-hydroxy-5-oxido-11-oxo-4,6,10-trioxa-5-phosphahexacosan-1-oate 5-oxide; 1-C16:0-lysophosphatidylserine(1-); 1-hexadecanoyl-sn-glycero-3-phosphoserine(1-)

ChEBI 75020

Formed in:
- H2O + 1-Hexadecanoyl-2-(9Z-octadecenoyl)-sn-glycero-3-phosphoserine => H+ + Oleate + 1-hexadecanoyl-sn-glycero-3-phospho-L-serine (rxn51437)
- H2O + 1-hexadecanoyl-2-(10-hydroxyoctadecanoyl)-sn-glycero-3-phospho-L-serine => H+ + 10-hydroxyoctadecanoate + 1-hexadecanoyl-sn-glycero-3-phospho-L-serine (rxn54654)
Consumed in:
- Oleoyl-CoA + 1-hexadecanoyl-sn-glycero-3-phospho-L-serine <=> CoA + 1-Hexadecanoyl-2-(9Z-octadecenoyl)-sn-glycero-3-phosphoserine (rxn50672)
- Linoleoyl-CoA + 1-hexadecanoyl-sn-glycero-3-phospho-L-serine <=> CoA + 1-16:0-2-18:2-phosphatidylserine (rxn50673)
- Arachidonyl-CoA + 1-hexadecanoyl-sn-glycero-3-phospho-L-serine <=> CoA + 1-hexadecanoyl-2-(5Z,8Z,11Z,14Z-eicosatetraenoyl)-sn-glycero-3-phospho-L-serine (rxn50674)
- H2O + 1-hexadecanoyl-sn-glycero-3-phospho-L-serine <=> H+ + Palmitate + Glycerophosphoserine (rxn51941)